Pathway: dimethylallyl diphosphate biosynthesis
Organism: Helicobacter pylori (strain HPAG1)

Class: Isoprenoid biosynthesis

Sub-pathway: dimethylallyl diphosphate from (2E)-4-hydroxy-3-methylbutenyl diphosphate
Step 1 of 1: 4-hydroxy-3-methylbut-2-enyl diphosphate reductase, gene ispH (HPAG1_0992), UniProt Q1CSL3, EC 1.17.7.4
  isopentenyl diphosphate + 2 oxidized [2Fe-2S]-[ferredoxin] + H2O = (2E)-4-hydroxy-3-methylbut-2-enyl diphosphate + 2 reduced [2Fe-2S]-[ferredoxin] + 2 H(+) [RHEA:24488]
  dimethylallyl diphosphate + 2 oxidized [2Fe-2S]-[ferredoxin] + H2O = (2E)-4-hydroxy-3-methylbut-2-enyl diphosphate + 2 reduced [2Fe-2S]-[ferredoxin] + 2 H(+) [RHEA:24825]
  Cofactors: [4Fe-4S] cluster
  Evidence for the pathway: by sequence model
